Pathway figure: Galectin-3 and IL-33/ST2 axis interaction in diet-induced steatohepatitis
Paper: Galectin-3 and IL-33/ST2 axis roles and interplay in diet-induced steatohepatitis. Nada Pejnovic, et al. World J Gastroenterol. 2016 Nov 28;22(44):9706-9717. PMC5124975, F3
Possible Homo sapiens genes, matched automatically to the figure's text: LGALS3, ST2, IL33

Caption: Galectin-3 and IL-33/ST2 axis interaction in diet-induced steatohepatitis. Administration of IL-33 in vivo enhanced high-fat diet-induced liver fibrosis in both genotypes of mice, although to a markedly lower extent in the galectin-3 knockout mice, which was accompanied by less numerous ST2-positive myeloid cells that express IL-13. Galectin-3 plays an important regulatory role in the newly described profibrotic IL-33/ST2/IL-13 pathway in hepatic fibrosis.
